pyoverdine I biosynthesis

Organisms with evidence: Pseudomonas aeruginosa PAO1, Mycosarcoma maydis, Acinetobacter baumannii, Acinetobacter baumannii AYE, Sinorhizobium meliloti 1021, Halomonas elongata DSM 2581, Vibrio cholerae, Oncorhynchus mykiss, Pseudomonas aeruginosa
Source: MetaCyc
The source copy stores no step order; order and directions below are inferred from shared metabolites.

Steps:
1. L-ornithine + oxygen + NADPH => N5-hydroxy-L-ornithine + H2O + NADP+ (EC 1.14.13.195; RXN-11128)
   enzyme: L-ornithine 5-monooxygenase [Pseudomonas aeruginosa], encoded by pvdA (PA2386)
   enzyme: L-ornithine 5-monooxygenase [Ustilago maydis], encoded by Sid1 (UMAG_10188)
2. N5-hydroxy-L-ornithine + an N10-formyltetrahydrofolate => N5-formyl-N5-hydroxy-L-ornithine + a tetrahydrofolate (RXN-11127)
   enzyme: hydroxy-L-ornithine formylase [Pseudomonas aeruginosa], encoded by pvdF (Q9I184)
3. L-aspartate 4-semialdehyde + L-glutamate <=> L-2,4-diaminobutanoate + 2-oxoglutarate (EC 2.6.1.76; R101-RXN)
   enzyme: diaminobutyrate aminotransferase [Acinetobacter baumannii], encoded by dat (P56744)
   enzyme: diaminobutyrate—2-oxoglutarate transaminase [Acinetobacter baumannii AYE], encoded by dat (B0VCM6); cofactors: pyridoxal 5'-phosphate
   enzyme: L-2,4-diaminobutyrate:2-ketoglutarate 4-aminotransferase [Pseudomonas aeruginosa], encoded by pvdH (Q9I168)
   enzyme: diaminobutyrate--2-oxoglutarate transaminase [Sinorhizobium meliloti], encoded by rhbA (RA1258)
   enzyme: diaminobutyrate-2-oxoglutarate transaminase [Halomonas elongata DSM 2581], encoded by ectB (HELO_2589); cofactors: pyridoxal 5'-phosphate; activated by K+
   enzyme: L-2,4-diaminobutyrate aminotransferase [Vibrio cholerae], encoded by VC1625 (D0WZF8)
4. L-glutamate + L-tyrosine + L-2,4-diaminobutanoate + 2 L-serine + L-arginine + 2 N5-formyl-N5-hydroxy-L-ornithine + L-lysine + 2 L-threonine + myristoyl-CoA + 11 ATP => myristoylated ferribactin + coenzyme A + H2O + 11 AMP + 11 diphosphate + 13 H+ (EC 6.3.2.-; RXN-11126)
   enzyme: ferribactin synthase [Pseudomonas aeruginosa], encoded by pvdD (Q9I182) + pvdJ (Q9I181) + pvdI (Q5DIV7) + pvdL (Q9I157)
   follows step 2
5. myristoylated ferribactin + ATP + H2O => myristoylated ferribactin [out] + ADP + phosphate + H+ (EC 7.4.2.-; TRANS-RXN-389)
   enzyme: ABC-type myristoylated ferribactin transporter, gene not recorded
6. myristoylated ferribactin + H2O => ferribactin + myristate (EC 3.5.1.-; RXN-16727)
   enzyme: myristoylated ferribactin deacylase [Oncorhynchus mykiss], encoded by sst2 (Q91194)
   enzyme: myristoylated ferribactin deacylase [Pseudomonas aeruginosa], encoded by pvdQ (Q9I194;Q91194;Q91194)
   follows step 4
7. ferribactin + oxygen + H+ => dihydropyoverdine I + H2O (EC 1.14.18.-; RXN-11129)
   enzyme: ferribactin monooxygenase [Pseudomonas aeruginosa], encoded by pvdP (Q9I188); cofactors: Cu2+; located in periplasm (sensu Gram-negative Bacteria)
8. dihydropyoverdine I + an oxidized unknown electron carrier => glutamate-pyoverdine I + a reduced unknown electron carrier (RXN-20771)
   enzyme: dihydropyoverdine dehydrogenase [Pseudomonas aeruginosa], encoded by pvdO (Q9I185)
9. glutamate-pyoverdine I + oxygen => succinamide-pyoverdine I + CO2 + H2O (RXN-20772)
   enzyme: pyoverdin I decarboxylase [Pseudomonas aeruginosa], encoded by pvdN (G3XCY5); cofactors: pyridoxal 5'-phosphate; located in periplasm (sensu Gram-negative Bacteria)
10. succinamide-pyoverdine I + H2O => succinate-pyoverdine I + ammonium (RXN-20773; spontaneous)
11. glutamate-pyoverdine I + 2-oxoglutarate <=> 2-oxoglutarate-pyoverdine I + L-glutamate (EC 2.6.1.-; RXN-20774)
   enzyme: pyoverdine aminotransferase [Pseudomonas aeruginosa], encoded by ptaA (Q9I0V2)
   follows step 8

Genes (18): pvdA, Sid1, pvdF, dat, pvdH, rhbA, ectB, VC1625, pvdD, pvdJ, pvdI, pvdL, sst2, pvdQ, pvdP, pvdO, pvdN, ptaA

Identifier: PWY-6409
Pathway class: Siderophore and Metallophore Biosynthesis
Linked pathways: L-ornithine -> L-arginine biosynthesis I (via L-ornithine); L-aspartate 4-semialdehyde -> L-lysine biosynthesis I
Expected taxonomic range: Pseudomonas
